Regulated entity: KRT7
Type: protein
Organism: Homo sapiens
Identifier: P08729
Protein name: Keratin, type II cytoskeletal 7

Curated causal relations that act on it:
FOXA1 (Hepatocyte nuclear factor 3-alpha) increases the expression of KRT7 by transcriptional regulation (indirect).
  Evidence (PMID 20043065; Homo sapiens, esophageal squamous cell carcinoma cell): These results suggest that FOXA1 induces not only KRT7 but also LOXL2 in a subset of poor prognostic ESCCs with metastatic lymph nodes. FOXA1 siRNA treatment of esophageal cancer cells reduced the mRNA level of both KRT7 and a stabilizer of epithelial-mesenchymal transition (EMT) regulator LOXL2, and that both FOXA1 and LOXL2 siRNAs reduced invasion and migration of ESCC cells.